3 reactions in ModelSEED biochemistry, ordered through shared intermediates.

1. O2 + Quercetin => CO + 2-Protocatechoylphloroglucinolcarboxylate
  quercetin:oxygen 2,3-oxidoreductase (decyclizing), rxn01555; EC 1.13.11.24
2. H2O + 2-Protocatechoylphloroglucinolcarboxylate => H+ + Protocatechuate + 2,4,6-trihydroxybenzene carboxylic acid
  2-protocatechuoylphloroglucinolcarboxylate esterase, rxn22974; EC 3.1.1.-; dG'0 -11.8 +/- 0.8 kcal/mol (eQuilibrator)
3. Quercetin + Rutinose => H2O + H+ + Rutin
  rutinase, rxn22972; EC 3.2.1.-

Name of this MetaCyc pathway: rutin degradation
Classes: Flavonoid Degradation; Secondary Metabolite Degradation; Degradation/Utilization/Assimilation